Organism: Escherichia coli K-12 MG1655
EC: 6.2.1.-
Location: Membrane; Peripheral membrane protein.
General function: Involved in catalytic activity
Specific function: Catalyzes the esterification, concomitant with transport, of exogenous fatty acids into metabolically active CoA thioesters for subsequent degradation or incorporation into phospholipids. It has a low activity on medium or long chain fatty acids and is maximally active on C6 and C8 substrates

Reactions
Coenzyme A + a 2,3,4- saturated fatty acid + Adenosine triphosphate => Adenosine monophosphate + Pyrophosphate + a 2,3,4-saturated fatty acyl CoA

Metabolites
(2E)-Hexadecenoyl-CoA; (2E)-Tetradecenoyl-CoA; 3-Hydroxybutyric acid; Adenosine monophosphate; Adenosine triphosphate; Butyric acid; Butyryl-CoA; Capric acid; Caproic acid; Caprylic acid; Coenzyme A; Decanoate (N-C10:0); Decanoyl-CoA (N-C10:0CoA); Dodecanoate (N-C12:0); Dodecanoic acid; Hexanoate (N-C6:0); Hexanoyl-CoA; Hydrogen ion; Isobutyryl-CoA; Lauroyl-CoA; Myristic acid; Octadecanoate (N-C18:0); Octadecenoate (N-C18:1); Octadecenoyl-CoA (N-C18:1CoA); Octanoyl-CoA; Palmitic acid; Palmityl-CoA; Pyrophosphate; Stearic acid; Stearoyl-CoA; tetradecanoate (n-C14:0); Tetradecanoyl-CoA; Tetradecenoate (N-C14:1)

Gene Ontology
Function: catalytic activity
Process: metabolic process

References
PMID 9097039, PMID 9278503, PMID 7984428, PMID 12535077, PMID 16738553, PMID 15213221

Protein: Short-chain-fatty-acid--CoA ligase (fadK, b1701, UniProt P38135); also called Acyl-CoA synthetase